Pathway: L-methionine biosynthesis via de novo pathway
Organism: Chlamydia trachomatis serovar D (strain ATCC VR-885 / DSM 19411 / UW-3/Cx)

Class: Amino-acid biosynthesis

Sub-pathway: L-homoserine from L-aspartate
Step 1 of 3: Aspartokinase, gene lysC (CT_362), UniProt O84367, EC 2.7.2.4
  L-aspartate + ATP = 4-phospho-L-aspartate + ADP [RHEA:23776]
